Coffee
Rattus norvegicus, Comparative Toxicogenomics Database, MeSH D003069

Coffee results in decreased expression of mRNA:
- Col1a1 (PMID 24275088)

Interactions in context:
- Coffee inhibits the reaction [Thioacetamide results in increased expression of ACTA2 protein] (PMID 22899499)
- Coffee inhibits the reaction [Thioacetamide results in increased expression of CCN2 protein] (PMID 22899499)
- Coffee inhibits the reaction [Thioacetamide results in increased activity of GGT1 protein] (PMID 22899499)
- Coffee inhibits the reaction [Thioacetamide results in increased activity of GPT protein] (PMID 22899499)
- Coffee inhibits the reaction [Thioacetamide results in increased expression of IL10 protein] (PMID 22899499)
- Coffee inhibits the reaction [Thioacetamide results in increased expression of MMP13 protein] (PMID 22899499)
- Coffee inhibits the reaction [Thioacetamide results in increased expression of TGFB1 protein] (PMID 22899499)

Effects on cell and tissue processes:
- Coffee inhibits the reaction [Thioacetamide results in increased alkaline phosphatase activity], in Serum (PMID 22899499)
- Coffee inhibits the reaction [Thioacetamide results in increased collagen biosynthetic process], in Liver (PMID 22899499)
- Coffee inhibits the reaction [Thioacetamide results in decreased glutathione peroxidase activity], in Liver (PMID 22899499)
- Coffee inhibits the reaction [Thioacetamide results in increased lipid catabolic process], in Liver (PMID 22899499)
- Coffee inhibits the reaction [Thioacetamide results in increased necrotic cell death], in Liver (PMID 22899499)
